glutamate synthase (NADPH) large chain
KEGG ortholog K00265
Symbol: gltB
EC: 1.4.1.13

Reactions catalysed
  2 L-Glutamate + NADP+ <=> L-Glutamine + 2-Oxoglutarate + NADPH + H+ (R00114)
  L-Glutamate + NADP+ + H2O <=> 2-Oxoglutarate + Ammonia + NADPH + H+ (R00248)

Pathways
  Alanine, aspartate and glutamate metabolism (map00250)
  Nitrogen metabolism (map00910)
  Metabolic pathways (map01100)
  Biosynthesis of secondary metabolites (map01110)
  Microbial metabolism in diverse environments (map01120)
  Biosynthesis of amino acids (map01230)

Functional classification
  KEGG Orthology (KO) > Brite Hierarchies > Protein families: metabolism > Peptidases and inhibitors
  Enzymes > 1. Oxidoreductases > 1.4  Acting on the CH-NH2 group of donors > 1.4.1  With NAD+ or NADP+ as acceptor > 1.4.1.13  glutamate synthase (NADPH)
  Peptidases and inhibitors > Cysteine peptidases > Family C44

Genes in model organisms
  Escherichia coli K-12 MG1655: gltB
  Bacillus subtilis subsp. subtilis 168: gltA
  Mycobacterium tuberculosis H37Rv: gltB
  Pseudomonas aeruginosa PAO1: gltB

Cross-references
  COG: COG0067 COG0069 COG0070
  GO: 0004355

References
  Vanoni MA and Curti B. Glutamate synthase: a complex iron-sulfur flavoprotein. Cell Mol Life Sci 55:617-38 (1999) doi:10.1007/s000180050319
  Sonawane AM and Rohm KH. A functional gltB gene is essential for utilization of acidic amino acids and expression of periplasmic glutaminase/asparaginase (PGA) by Pseudomonas putida KT2440. Mol Genet Genomics 271:33-9 (2004) doi:10.1007/s00438-003-0951-y
